Pathway: UDP-N-acetyl-alpha-D-glucosamine biosynthesis
Organism: Oleidesulfovibrio alaskensis (strain ATCC BAA-1058 / DSM 17464 / G20) (Desulfovibrio alaskensis)

Class: Nucleotide-sugar biosynthesis

Sub-pathway: N-acetyl-alpha-D-glucosamine 1-phosphate from alpha-D-glucosamine 6-phosphate (route II)
Step 2 of 2: Bifunctional protein GlmU, gene glmU (Dde_0981), UniProt Q313W4, EC 2.7.7.23, 2.3.1.157
  alpha-D-glucosamine 1-phosphate + acetyl-CoA = N-acetyl-alpha-D-glucosamine 1-phosphate + CoA + H(+) [RHEA:13725]
  N-acetyl-alpha-D-glucosamine 1-phosphate + UTP + H(+) = UDP-N-acetyl-alpha-D-glucosamine + diphosphate [RHEA:13509]
  Cofactors: Mg(2+)
  Location: Cytoplasm
  Evidence for the pathway: by sequence model

Sub-pathway: UDP-N-acetyl-alpha-D-glucosamine from N-acetyl-alpha-D-glucosamine 1-phosphate
Step 1 of 1: Bifunctional protein GlmU, gene glmU (Dde_0981), UniProt Q313W4, EC 2.7.7.23, 2.3.1.157
  alpha-D-glucosamine 1-phosphate + acetyl-CoA = N-acetyl-alpha-D-glucosamine 1-phosphate + CoA + H(+) [RHEA:13725]
  N-acetyl-alpha-D-glucosamine 1-phosphate + UTP + H(+) = UDP-N-acetyl-alpha-D-glucosamine + diphosphate [RHEA:13509]
  Cofactors: Mg(2+)
  Location: Cytoplasm
  Function: Catalyzes the last two sequential reactions in the de novo biosynthetic pathway for UDP-N-acetylglucosamine (UDP-GlcNAc). The C-terminal domain catalyzes the transfer of acetyl group from acetyl coenzyme A to glucosamine-1-phosphate (GlcN-1-P) to produce N-acetylglucosamine-1-phosphate (GlcNAc-1-P), which is converted into UDP-GlcNAc by the transfer of uridine 5-monophosphate (from uridine 5-triphosphate), a reaction catalyzed by the N-terminal domain.
  Evidence for the pathway: by sequence model
